One subsystem of Model Exported from COBRA Toolbox (BioModels BIOMD0000001089), a genome-scale metabolic model of an unnamed organism: 901 reactions and 418 genes (part 1 of 5).

reaction | equation | compartment | EC | gene rule | PMID
beta-D-Galactosyl-1,4-beta-D-glucosylceramide galactohydrolase | H2O + LacCer ⇌ Galactose + Glucocerebroside | cytosol | 3.2.1.23 | peg3_71 or peg3_70 | -
Lactose galactohydrolase | H2O + LACT ⇌ Galactose + D-Glucose | cytosol | 3.2.1.108, 3.2.1.23 | peg3_70 or peg3_71 or peg3_70 or peg3_71 | -
sucrose sucrose 1 beta D fructosyltransferase | 2 Sucrose ⇌ D-Glucose + 1F-beta-D-Fructosylsucrose | cytosol | 2.4.1.99 | peg3_361 | -
alpha,alpha-Trehalose-6-phosphate phosphoglucohydrolase | H2O + Trehalose 6-phosphate ⇌ D-Glucose + D-glucose-6-phosphate | cytosol | 3.2.1.122, 3.2.1.93 | peg3_694 | -
melibiose galactohydrolase | H2O + Melibiose ⇌ Galactose + D-Glucose | cytosol | 3.2.1.22 | peg3_748 | -
ATP:D-glucose 6-phosphotransferase | ATP + D-Glucose → H+ + ADP + D-glucose-6-phosphate | cytosol | 2.7.1.1, 2.7.1.2 | peg3_1022 | -
alpha-D-Glucose 6-phosphate ketol-isomerase | D-glucose-6-phosphate ⇌ beta-D-Glucose 6-phosphate | cytosol | 5.1.3.15, 5.3.1.9 | peg3_849 | -
beta-D-Glucose 6-phosphate ketol-isomerase | beta-D-Glucose 6-phosphate ⇌ D-fructose-6-phosphate | cytosol | 5.3.1.9 | peg3_849 | -
L glutamine D fructose 6 phosphate isomerase deaminating | D-fructose-6-phosphate + L-Glutamine ⇌ L-Glutamate + D-Glucosamine phosphate | cytosol | 2.6.1.16 | peg3_1014 | -
L-Glutamate:L-cysteine gamma-ligase (ADP-forming) | ATP + L-Glutamate + L-Cysteine → H+ + ADP + Phosphate + gamma-Glutamylcysteine | cytosol | 6.3.2.2 | peg3_1083 | -
Acetyl-L,L-diaminopimelate aminotransferase | 2-Oxoglutarate + N-acetyl-LL-2,6-diaminopimelate ⇌ L-Glutamate + L-2-Acetamido-6-oxopimelate | cytosol | 2.6.1.- | peg3_13 or peg3_574 | -
ATP:L-glutamate 5-phosphotransferase | ATP + L-Glutamate ⇌ ADP + L-Glutamyl 5-phosphate | cytosol | 2.7.2.11 | peg3_1442 | -
L glutamate 5 semialdehyde NADP 5 oxidoreductase phosphorylating | H+ + L-Glutamyl 5-phosphate + NADPH → Phosphate + NADP + L-Glutamate5-semialdehyde | cytosol | 1.2.1.41 | peg3_1441 | -
L-glutamate 5-semialdehyde dehydratase (spontaneous) | L-Glutamate5-semialdehyde → H+ + H2O + 1-Pyrroline-5-carboxylate | cytosol | - | unknown gene | -
L-Proline:NADP+ 5-oxidoreductase | NADP + L-Proline ⇌ 2 H+ + NADPH + 1-Pyrroline-5-carboxylate | cytosol | 1.5.1.2 | peg3_1213 | -
10-Formyltetrahydrofolate:L-glutamate ligase (ADP-forming) | ATP + L-Glutamate + 10-Formyltetrahydrofolate → H+ + ADP + Phosphate + 10-Formyl-THF-L-glutamate | cytosol | 6.3.2.12, 6.3.2.17 | (peg3_759 or peg3_963) and (peg3_759 or peg3_963) | -
Acetyl-CoA:L-glutamate N-acetyltransferase | Acetyl-CoA + L-Glutamate → H+ + CoA + N-Acetyl-L-glutamate | cytosol | 2.3.1.1 | peg3_1138 or peg3_1137 | -
N2-Acetyl-L-ornithine:L-glutamate N-acetyltransferase | L-Glutamate + N-Acetylornithine ⇌ N-Acetyl-L-glutamate + Ornithine | cytosol | 2.3.1.35 | peg3_1137 or peg3_1138 | -
L ornithine carboxy lyase putrescine forming | H+ + Ornithine → CO2 + Putrescine | cytosol | 4.1.1.17 | peg3_1031 | -
Spermidine putrescine 4 aminobutyltransferase propane 1 3 diamine forming | Putrescine + Spermidine ⇌ 1,3-Propanediamine + Homospermidine | cytosol | 2.5.1.44, 2.5.1.45 | peg3_1392 | -
Putrescine:putrescine 4-aminobutyltransferase (ammonia-forming) | 2 Putrescine ⇌ NH3 + Homospermidine | cytosol | 2.5.1.44 | peg3_1392 | -
Carbamoyl-phosphate:L-ornithine carbamoyltransferase | Ornithine + Carbamoylphosphate → H+ + Phosphate + Citrulline | cytosol | 2.1.3.3 | peg3_277 | -
L-Citrulline:L-aspartate ligase (AMP-forming) | ATP + L-Aspartate + Citrulline ⇌ PPi + 2 H+ + AMP + L-Argininosuccinate | cytosol | 6.3.4.5 | peg3_279 | -
2 Nomega L argininosuccinate arginine lyase fumarate forming | L-Argininosuccinate ⇌ Fumarate + L-Arginine | cytosol | 4.3.2.1 | peg3_278 | -
rxn03762 | Glyceraldehyde3-phosphate + L-Arginine ⇌ H+ + Phosphate + L-N2-(2-Carboxyethyl)arginine | cytosol | 2.5.1.66 | peg3_765 | -
N6 1 2 dicarboxyethylAMP AMP lyase fumarate forming | Adenylosuccinate ⇌ AMP + Fumarate | cytosol | 4.3.2.2 | peg3_234 or peg3_234 | -
L-Aspartate ammonia-lyase | L-Aspartate ⇌ Fumarate + NH3 | cytosol | 3.5.1.38, 4.3.1.1 | peg3_1632 | -
ATP:N-acetyl-L-glutamate 5-phosphotransferase | ATP + N-Acetyl-L-glutamate ⇌ ADP + n-acetylglutamyl-phosphate | cytosol | 2.7.2.8 | peg3_1136 or peg3_1135 or peg3_1135 or peg3_1136 | -
N acetyl L glutamate 5 semialdehyde NADP 5 oxidoreductase phosphrylating | H+ + NADPH + n-acetylglutamyl-phosphate → Phosphate + NADP + 2-Acetamido-5-oxopentanoate | cytosol | 1.2.1.38 | peg3_1140 or peg3_1139 | -
N2-Acetyl-L-ornithine:2-oxoglutarate aminotransferase | 2-Oxoglutarate + N-Acetylornithine ⇌ L-Glutamate + 2-Acetamido-5-oxopentanoate | cytosol | 2.6.1.11 | peg3_1134 | -
5-Amino-2-oxopentanoate:2-oxoglutarate aminotransferase | 2-Oxoglutarate + L-histidinol-phosphate ⇌ L-Glutamate + imidazole acetol-phosphate | cytosol | 2.6.1.9 | peg3_369 and unknown gene | -
L-Glutamate:tRNA(Glu) ligase (AMP-forming) | ATP + L-Glutamate + tRNA-Glu → PPi + H+ + AMP + L-Glutamyl-tRNA-Glu | cytosol | 6.1.1.17, 6.1.1.24 | peg3_1640 | -
L-Isoleucine:2-oxoglutarate aminotransferase | 2-Oxoglutarate + L-Isoleucine ⇌ L-Glutamate + 3MOP | cytosol | 2.6.1.42 | peg3_74 | -
5-Formyltetrahydrofolate:L-glutamate N-formiminotransferase | L-Glutamate + 5-Formyltetrahydrofolate ⇌ H+ + Tetrahydrofolate + N-Formyl-L-glutamate | cytosol | 2.1.2.5 | peg3_335 | -
5,10-Methylenetetrahydrofolate:glycine hydroxymethyltransferase | H2O + Glycine + 5-10-Methylenetetrahydrofolate ⇌ L-Serine + Tetrahydrofolate | cytosol | 2.1.2.1 | peg3_909 | -
acetyl CoA L serine O acetyltransferase | Acetyl-CoA + L-Serine → CoA + O-Acetyl-L-serine | cytosol | 2.3.1.30 | peg3_41 | -
L-Serine hydro-lyase (adding homocysteine) | L-Serine + Homocysteine ⇌ H2O + Cystathionine | cytosol | 4.2.1.22 | peg3_39 or peg3_39 | -
O-Succinyl-L-homoserine succinate-lyase (adding cysteine) | H+ + Succinate + Cystathionine ⇌ L-Cysteine + O-Succinyl-L-homoserine | cytosol | 2.5.1.48 | peg3_1392 | -
4 Phosphopantothenate L cysteine ligase | L-Cysteine + CTP + 4-phosphopantothenate → PPi + 2 H+ + CMP + (R)-4'-Phosphopantothenoyl-L-cysteine | cytosol | 6.3.2.5 | peg3_560 | -
ATP:pantothenate 4'-phosphotransferase | ATP + N-Pantothenoylcysteine ⇌ H+ + ADP + (R)-4'-Phosphopantothenoyl-L-cysteine | cytosol | 2.7.1.33 | peg3_1229 | -
N-[(R)-4'-Phosphopantothenoyl]-L-cysteine carboxy-lyase | H+ + (R)-4'-Phosphopantothenoyl-L-cysteine → CO2 + Phosphopantetheine | cytosol | 4.1.1.36 | peg3_560 and peg3_560 | -
ATP:pantetheine-4'-phosphate adenylyltransferase | ATP + Phosphopantetheine ⇌ PPi + Dephospho-CoA | cytosol | 2.7.7.3 | peg3_435 | -
ATP 3 dephospho CoA 5 triphosphoribosyltransferase | ATP + Dephospho-CoA ⇌ Adenine + 2'-(5''-triphosphoribosyl)-3'-dephospho-CoA | cytosol | 2.4.2.52, 2.7.8.25 | peg3_259 or peg3_216 | -
Methylthioadenosine methylthioribohydrolase | H2O + 5-Methylthioadenosine ⇌ Adenine + 5-Methylthio-D-ribose | cytosol | 3.2.2.16, 3.2.2.9 | peg3_991 and peg3_991 | -
Adenine aminohydrolase | H+ + H2O + Adenine → HYXN + NH3 | cytosol | 3.5.4.2 | peg3_1015 | -
IMP diphosphate phospho D ribosyltransferase | PRPP + HYXN → PPi + H+ + IMP | cytosol | 2.4.2.8 | peg3_810 or peg3_233 | -
IMP:L-aspartate ligase (GDP-forming) | IMP + L-Aspartate + GTP → 2 H+ + Phosphate + Adenylosuccinate + GDP | cytosol | 6.3.4.4 | peg3_280 | -
IMP 1,2-hydrolase (decyclizing) | IMP + H2O ⇌ FAICAR | cytosol | 2.1.2.3, 3.5.4.10 | peg3_969 and peg3_969 | -
IMP:NAD+ oxidoreductase | IMP + H2O + NAD ⇌ H+ + NADH + XMP | cytosol | 1.1.1.205 | peg3_1051 | -
Inosine ribohydrolase | H2O + Inosine ⇌ HYXN + D-Ribose | cytosol | 3.2.2.1, 3.2.2.2, 3.2.2.8 | peg3_895 or peg3_1440 | -
D ribose aldose ketose isomerase | D-Ribose ⇌ D-Ribulose | cytosol | 5.3.1.20 | peg3_517 | -
ATP:D-ribulose 5-phosphotransferase | ATP + D-Ribulose ⇌ H+ + ADP + D-Ribulose5-phosphate | cytosol | 2.7.1.16, 2.7.1.47 | peg3_712 | -
ATP:D-ribulose-5-phosphate 1-phosphotransferase | ATP + D-Ribulose5-phosphate ⇌ H+ + ADP + D-Ribulose 1,5-bisphosphate | cytosol | 2.7.1.19 | peg3_338 | -
D ribose 5 phosphate aldose ketose isomerase | ribose-5-phosphate ⇌ D-Ribulose5-phosphate | cytosol | 5.3.1.6 | peg3_1066 or peg3_1633 or peg3_902 | -
D-Ribulose-5-phosphate 3-epimerase | D-Ribulose5-phosphate ⇌ D-Xylulose5-phosphate | cytosol | 5.1.3.1 | peg3_329 or peg3_1694 | -
ATP:D-xylulose 5-phosphotransferase | ATP + D-Lyxulose ⇌ H+ + ADP + D-Xylulose5-phosphate | cytosol | 2.7.1.17 | peg3_1292 | -
L-ribulose-5-phosphate 4-epimerase | L-ribulose-5-phosphate ⇌ D-Xylulose5-phosphate | cytosol | 5.1.3.4 | peg3_1168 | -
D Xylulose 5 phosphate D glyceraldehyde 3 phosphate lyase adding phosphate acetyl phosphate forming | Phosphate + D-Xylulose5-phosphate → H2O + Glyceraldehyde3-phosphate + Acetylphosphate | cytosol | 4.1.2.22, 4.1.2.9 | peg3_1186 or peg3_276 | -
1S 2R 1 C indol 3 ylglycerol 3 phosphate D glyceraldehyde 3 phosphate lyase | Indoleglycerol phosphate ⇌ Glyceraldehyde3-phosphate + indol | cytosol | 4.1.2.8, 4.2.1.20 | (peg3_521 or peg3_520) and peg3_516 | -
D-Glyceraldehyde-3-phosphate:NAD+ oxidoreductase(phosphorylating) | Phosphate + NAD + Glyceraldehyde3-phosphate ⇌ H+ + NADH + 1,3-Bisphospho-D-glycerate | cytosol | 1.2.1.12, 1.2.1.59 | peg3_1430 | -
ATP:3-phospho-D-glycerate 1-phosphotransferase | ATP + 3-Phosphoglycerate ⇌ ADP + 1,3-Bisphospho-D-glycerate | cytosol | 2.7.2.3 | peg3_1255 | -
D glyceraldehyde 3 phosphate aldose ketose isomerase | Glyceraldehyde3-phosphate ⇌ Glycerone-phosphate | cytosol | 5.3.1.1 | peg3_1499 | -
sn-Glycerol-3-phosphate:NADP+ 2-oxidoreductase | NADP + Glycerol-3-phosphate ⇌ H+ + NADPH + Glycerone-phosphate | cytosol | 1.1.1.94 | peg3_604 or peg3_604 | -
Acyl-CoA:glycerone-phosphate O-acyltransferase | Glycerone-phosphate + Acyl-CoA ⇌ CoA + Acylglycerone phosphate | cytosol | 2.3.1.42 | peg3_1393 | -
L-Rhamnulose-1-phosphate lactaldehyde-lyase | L-Rhamnulose 1-phosphate ⇌ Glycerone-phosphate + L-Lactaldehyde | cytosol | 4.1.2.19 | peg3_1186 or peg3_276 | -
L xylulose 1 phosphate glycolaldehyde lyase glycerone phosphate forming | L-Xylulose 1-phosphate ⇌ Glycerone-phosphate + Glycolaldehyde | cytosol | 4.1.2.19 | peg3_276 or peg3_1186 | -
D Fructose 6 phosphate D glyceraldehyde 3 phosphate glycolaldehyde transferase | D-fructose-6-phosphate + Glyceraldehyde3-phosphate → D-Xylulose5-phosphate + D-Erythrose4-phosphate | cytosol | 2.2.1.1 | peg3_512 | -
Sedoheptulose 7 phosphate D glyceraldehyde 3 phosphate glycolaldehyde transferase | Glyceraldehyde3-phosphate + Sedoheptulose7-phosphate ⇌ D-Xylulose5-phosphate + ribose-5-phosphate | cytosol | 2.2.1.1 | peg3_512 | -
ATP:D-ribose-5-phosphate 1-phosphotransferase | H+ + ATP + ribose-5-phosphate ⇌ ADP + Ribose 1,5-bisphosphate | cytosol | 2.7.1.18 | peg3_1370 | -
ATP:D-ribose 5-phosphotransferase | ATP + D-Ribose ⇌ H+ + ADP + ribose-5-phosphate | cytosol | 2.7.1.15 | peg3_901 or peg3_1007 | -
ATP D ribose 5 phosphate diphosphotransferase | ATP + ribose-5-phosphate ⇌ H+ + PRPP + AMP | cytosol | 2.7.6.1 | peg3_1284 or peg3_1001 | -
1 5 phospho D ribosyl ATP diphosphate phospho alpha D ribosyl transferase | PRPP + ATP → PPi + H+ + Phosphoribosyl-ATP | cytosol | 2.4.2.17 | peg3_377 or (unknown gene and peg3_377) | -
Phosphoribosyl-ATP pyrophosphohydrolase | H2O + Phosphoribosyl-ATP → PPi + 2 H+ + Phosphoribosyl-AMP | cytosol | 3.6.1.31 | peg3_370 and peg3_371 | -
1-(5-phospho-D-ribosyl)-AMP 1,6-hydrolase | H2O + Phosphoribosyl-AMP ⇌ phosphoribosylformiminoaicar-phosphate | cytosol | 3.5.4.19 | peg3_370 and peg3_371 | -
N 5 Phospho D ribosylformimino 5 amino 1 5 phospho D ribosyl 4 imidazolecarboxamide ketol isomerase | H+ + phosphoribosylformiminoaicar-phosphate ⇌ phosphoribulosylformimino-AICAR-phosphate | cytosol | 5.3.1.16 | peg3_373 | -
Imidazole-glycerol-3-phosphate synthase | L-Glutamine + phosphoribulosylformimino-AICAR-phosphate → 2 H+ + L-Glutamate + D-erythro-imidazol-glycerol-phosphate + AICAR | cytosol | 2.4.2.-, 4.1.3.-, 4.3.2.10 | peg3_372 and peg3_374 | -
L-Tyrosine:2-oxoglutarate aminotransferase | 2-Oxoglutarate + L-Tyrosine ⇌ L-Glutamate + p-hydroxyphenylpyruvate | cytosol | 2.6.1.1, 2.6.1.5, 2.6.1.57 | peg3_1189 or peg3_197 or peg3_221 or peg3_221 or (unknown gene and peg3_369) | -
L-Glutamate:ammonia ligase (ADP-forming) | ATP + L-Glutamate + NH3 → H+ + ADP + Phosphate + L-Glutamine | cytosol | 6.3.1.2 | peg3_979 | -
Chorismate pyruvate-lyase (amino-accepting) | L-Glutamine + Chorismate → H+ + L-Glutamate + Pyruvate + Anthranilate | cytosol | 4.1.3.27 | peg3_514 and (peg3_1571 or peg3_515) | -
salicin transport via PEP:Pyr PTS | Phosphoenolpyruvate [cytosol] + Salicin [extracellular space] ⇌ Pyruvate [cytosol] + Salicin-6P [cytosol] | several | - | peg3_1363 and unknown genes | -
ATP pyruvate 2 O phosphotransferase | ATP + Pyruvate ⇌ H+ + ADP + Phosphoenolpyruvate | cytosol | 2.7.1.40 | peg3_922 | -
phosphoenolpyruvate D arabinose 5 phosphate C 1 carboxyvinyltransferase phosphate hydrolysing 2 carboxy 2 oxoethyl forming | H2O + Phosphoenolpyruvate + D-Arabinose5-phosphate → Phosphate + 3-Deoxy-D-manno-octulosonate8-phosphate | cytosol | 2.5.1.55, 4.1.2.16 | peg3_892 | -
D-glucosamine transport via PEP:Pyr PTS | Phosphoenolpyruvate [cytosol] + GLUM [extracellular space] ⇌ Pyruvate [cytosol] + D-Glucosamine phosphate [cytosol] | several | - | unknown gene and peg3_1363 | -
D-fructose transport via PEP:Pyr PTS | Phosphoenolpyruvate [cytosol] + D-Fructose [extracellular space] ⇌ Pyruvate [cytosol] + D-fructose-1-phosphate [cytosol] | several | - | peg3_1363 and unknown genes | -
N D 1 carboxyethyl beta alanine NAD oxidoreductase beta alanine forming | H2O + NAD + beta-Alanopine ⇌ H+ + NADH + Pyruvate + beta-Alanine | cytosol | 1.5.1.26 | peg3_941 | -
mannitol transport via PEP:Pyr PTS | Phosphoenolpyruvate [cytosol] + D-Mannitol [extracellular space] ⇌ Pyruvate [cytosol] + D-mannitol-1-phosphate [cytosol] | several | - | unknown genes and peg3_1363 | -
maltose transport via PEP:Pyr PTS | Phosphoenolpyruvate [cytosol] + Maltose [extracellular space] ⇌ Pyruvate [cytosol] + maltose-6-phosphate [cytosol] | several | - | peg3_1363 and unknown genes | -
(S)-Lactate:NAD+ oxidoreductase | NAD + L-Lactate ⇌ H+ + NADH + Pyruvate | cytosol | 1.1.1.27 | peg3_1151 or peg3_1151 | -
sucrose transport via PEP:Pyr PTS | Phosphoenolpyruvate [cytosol] + Sucrose [extracellular space] ⇌ Pyruvate [cytosol] + 6-Phosphosucrose [cytosol] | several | - | peg3_1446 and unknown gene and peg3_1363 and peg3_1446 | -
Galactitol transport via PEP:Pyr PTS | Phosphoenolpyruvate [cytosol] + Dulcose [extracellular space] ⇌ Pyruvate [cytosol] + Galactitol 1-phosphate [cytosol] | several | - | unknown gene and peg3_1363 and unknown genes | -
N-Acetyl-D-glucosamine transport via PEP:Pyr PTS | Phosphoenolpyruvate [cytosol] + N-Acetyl-D-glucosamine [extracellular space] ⇌ Pyruvate [cytosol] + N-Acetyl-D-glucosamine 6-phosphate [cytosol] | several | - | unknown genes and peg3_1363 and unknown gene | -
arbutin transport via PEP:Pyr PTS | Phosphoenolpyruvate [cytosol] + Ursin [extracellular space] ⇌ Pyruvate [cytosol] + Arbutin-6P [cytosol] | several | - | unknown genes and peg3_1363 and unknown gene | -
Lactate NAD oxidoreductase | NAD + D-Lactate ⇌ H+ + NADH + Pyruvate | cytosol | 1.1.1.28 | peg3_1340 or peg3_1089 or peg3_1188 or peg3_1089 or peg3_1188 or peg3_1340 | -
D-sorbitol transport via PEP:Pyr PTS | Phosphoenolpyruvate [cytosol] + Sorbitol [extracellular space] ⇌ Pyruvate [cytosol] + Sorbitol 6-phosphate [cytosol] | several | - | unknown genes and peg3_1363 | -
(S)-Lactate:ferricytochrome-c 2-oxidoreductase | L-Lactate + 2 Cytochrome c3+ ⇌ 2 H+ + Pyruvate + 2 Cytochrome c2+ | cytosol | 1.1.2.3 | peg3_1151 | -
D-mannose transport via PEP:Pyr PTS | Phosphoenolpyruvate [cytosol] + D-Mannose [extracellular space] ⇌ Pyruvate [cytosol] + D-mannose-6-phosphate [cytosol] | several | - | peg3_1350 or (peg3_1352 and peg3_1352 and peg3_1363 and peg3_1351 and unknown gene) | -
pyruvate thiamin diphosphate acetaldehydetransferase decarboxylating | H+ + Pyruvate + TPP → CO2 + 2-Hydroxyethyl-ThPP | cytosol | 1.2.4.1, 2.2.1.6, 4.1.1.1 | (peg3_1078 and peg3_1077) or peg3_683 | -
2-Acetolactate pyruvate-lyase (carboxylating) | ALCTT + TPP ⇌ Pyruvate + 2-Hydroxyethyl-ThPP | cytosol | 2.2.1.6 | (peg3_1077 and peg3_1078) or peg3_683 | -
D glucose transport via PEP Pyr PTS | Phosphoenolpyruvate [cytosol] + D-Glucose [extracellular space] ⇌ Pyruvate [cytosol] + D-glucose-6-phosphate [cytosol] | several | - | (unknown gene and peg3_698 and unknown genes and peg3_698 and peg3_1363 and unknown gene) | -
trehalose transport via PEP:Pyr PTS | Phosphoenolpyruvate [cytosol] + TRHL [extracellular space] ⇌ Pyruvate [cytosol] + Trehalose 6-phosphate [cytosol] | several | - | unknown gene and (peg3_695 or peg3_697 or peg3_696) and peg3_1363 and (peg3_697 or peg3_695 or peg3_696) | -
N2 D 1 carboxylethyl L lysine NADP oxidoreductase L lysine forming | H2O + NADP + Lysopine ⇌ H+ + NADPH + Pyruvate + L-Lysine | cytosol | 1.5.1.16 | peg3_1213 | -
UDP N acetylmuramoyl L alanyl D glutamate L lysine gamma ligase ADP forming | ATP + L-Lysine + UDP-N-acetylmuramoyl-L-alanyl-D-glutamate ⇌ H+ + ADP + Phosphate + UDP-N-acetylmuramoyl-L-alanyl-D-glutamyl-L-lysine | cytosol | 6.3.2.7 | peg3_908 | -
meso 2 6 diaminoheptanedioate carboxy lyase L lysine forming | H+ + meso-2,6-Diaminopimelate ⇌ CO2 + L-Lysine | cytosol | 4.1.1.20 | peg3_1031 | -
L-lysine reversible transport via proton symport | H+ [extracellular space] + L-Lysine [extracellular space] ⇌ H+ [cytosol] + L-Lysine [cytosol] | several | - | peg3_1202 | -
alpha-D-Glucose 1-phosphate 1,6-phosphomutase | Glucose-1-phosphate ⇌ D-glucose-6-phosphate | cytosol | 5.4.2.2, 5.4.2.5 | peg3_596 | -
D glucose 6 phosphate aldose ketose isomerase | D-glucose-6-phosphate ⇌ D-fructose-6-phosphate | cytosol | 5.3.1.9 | peg3_849 | -
D fructose 6 phosphate D erythrose 4 phosphate lyase adding phosphate acetyl phosphate forming | Phosphate + D-fructose-6-phosphate → H2O + D-Erythrose4-phosphate + Acetylphosphate | cytosol | 4.1.2.22 | peg3_1186 or peg3_276 | -
ATP:acetate phosphotransferase | ATP + Acetate ⇌ ADP + Acetylphosphate | cytosol | 2.7.2.1, 2.7.2.15 | peg3_730 or peg3_32 | -
acetyl CoA phosphate acetyltransferase | Acetyl-CoA + Phosphate ⇌ CoA + Acetylphosphate | cytosol | 2.3.1.8 | peg3_285 | -
D-erythrose 4-phosphate:NAD+ oxidoreductase | H2O + NAD + D-Erythrose4-phosphate → 2 H+ + NADH + 4-Phosphoerythronate | cytosol | 1.2.1.72 | peg3_1430 | -
Phosphoenolpyruvate D erythrose 4 phosphate C 1 carboxyvinyltransferase phosphate hydrolysing 2 carboxy 2 oxoethyl forming | H2O + Phosphoenolpyruvate + D-Erythrose4-phosphate → Phosphate + DAHP | cytosol | 2.5.1.54, 4.1.2.15 | unknown gene and peg3_510 and unknown gene | -
2 Dehydro 3 deoxy D arabino heptonate 7 phosphate phosphate lyase cyclyzing | DAHP → Phosphate + 5-Dehydroquinate | cytosol | 4.2.3.4 | peg3_509 | -
3-Dehydroquinate hydro-lyase | 5-Dehydroquinate → H2O + 3-Dehydroshikimate | cytosol | 4.2.1.10 | peg3_503 | -
Shikimate NADP 3 oxidoreductase | NADP + Shikimate ⇌ H+ + NADPH + 3-Dehydroshikimate | cytosol | 1.1.1.25, 1.1.1.282 | peg3_511 | -
D mannose 6 phosphate aldose ketose isomerase | D-mannose-6-phosphate ⇌ D-fructose-6-phosphate | cytosol | 5.3.1.8 | peg3_1353 | -
D arabino hex 3 ulose 6 phosphate isomerase | D-arabino-6-Phospho-hex-3-ulose ⇌ D-fructose-6-phosphate | cytosol | 5.3.1.27 | peg3_1293 | -
D glucose 6 phosphate NADP 1 oxidoreductase | NADP + D-glucose-6-phosphate → H+ + NADPH + 6-phospho-D-glucono-1-5-lactone | cytosol | 1.1.1.363, 1.1.1.49 | peg3_1123 | -
6-Phospho-D-glucono-1,5-lactone lactonohydrolase | H2O + 6-phospho-D-glucono-1-5-lactone → H+ + 6-Phospho-D-gluconate | cytosol | 3.1.1.31 | peg3_1041 | -
rxn11040 | NAD + 6-Phospho-D-gluconate → NADH + CO2 + D-Ribulose5-phosphate | cytosol | 1.1.1.343, 1.1.1.44 | peg3_653 | -
Pyridoxal 5 phosphate synthase | D-Ribulose5-phosphate + Glyceraldehyde3-phosphate + L-Glutamine → H+ + 3 H2O + L-Glutamate + Phosphate + Pyridoxal phosphate | cytosol | - | unknown gene | -
ATP:pyridoxal 5'-phosphotransferase | ATP + Pyridoxal ⇌ H+ + ADP + Pyridoxal phosphate | cytosol | 2.7.1.35 | peg3_912 | -
methionyl aminopeptidase | H2O + ala-L-glu-L ⇌ L-Glutamate + L-Alanine | cytosol | - | peg3_256 or peg3_78 | -
4-Hydroxy-L-glutamate:2-oxoglutarate aminotransferase | 2-Oxoglutarate + 4-Hydroxy-L-glutamate ⇌ L-Glutamate + 4-Hydroxy-2-oxoglutarate | cytosol | 2.6.1.23 | peg3_221 or peg3_1189 or peg3_197 | -
N-Formimino-L-glutamate formiminohydrolase | L-Glutamate + Formamide → H2O + N-Formimino-L-glutamate | cytosol | 3.5.3.8 | peg3_969 | -
2-keto-4-methylthiobutyrate transamination | L-Glutamate + 4-methylthio 2-oxobutyrate ⇌ 2-Oxoglutarate + L-Methionine | cytosol | 2.6.1.5, 2.6.1.57 | peg3_1573 | -
L-Aspartate:2-oxoglutarate aminotransferase | 2-Oxoglutarate + L-Aspartate ⇌ L-Glutamate + Oxaloacetate | cytosol | 2.6.1.1 | peg3_1189 or peg3_197 or peg3_221 | -
ATP:L-glutamate 1-phosphotransferase | H+ + ATP + L-Glutamate ⇌ ADP + L-Glutamyl 1-phosphate | cytosol | 2.7.2.13 | peg3_1255 | -
chorismate:L-glutamine aminotransferase | L-Glutamine + Chorismate ⇌ L-Glutamate + ADC | cytosol | 2.6.1.85 | peg3_514 | -
L-Valine:2-oxoglutarate aminotransferase | 2-Oxoglutarate + L-Valine ⇌ L-Glutamate + 3-Methyl-2-oxobutanoate | cytosol | 2.6.1.42, 2.6.1.6 | peg3_74 | -
L-Leucine:2-oxoglutarate aminotransferase | 2-Oxoglutarate + L-Leucine ⇌ L-Glutamate + 4MOP | cytosol | 2.6.1.42, 2.6.1.6, 2.6.1.67 | peg3_74 | -
glutamate racemase | L-Glutamate ⇌ D-Glutamate | cytosol | 5.1.1.3 | peg3_593 | -
UDP-N-acetylmuramoyl-L-alanine:D-glutamate ligase(ADP-forming) | ATP + UDP-N-acetylmuramoyl-L-alanine + D-Glutamate → H+ + ADP + Phosphate + UDP-N-acetylmuramoyl-L-alanyl-D-glutamate | cytosol | 6.3.2.9 | peg3_316 | -
UDP N acetylmuramoyl L alanyl D glutamate L meso 2 6 diaminoheptanedioate gamma ligase ADP forming | ATP + UDP-N-acetylmuramoyl-L-alanyl-D-glutamate + meso-2,6-Diaminopimelate → H+ + ADP + Phosphate + UDP-N-acetylmuramoyl-L-alanyl-D-gamma-glutamyl-meso-2-6-diaminopimelate | cytosol | 6.3.2.13 | unknown gene | -
UDP N acetylmuramoyl L alanyl D glutamyl meso 2 6 diaminoheptanedioate D alanyl D alanine ligaseADP forming | ATP + Ala-Ala + UDP-N-acetylmuramoyl-L-alanyl-D-gamma-glutamyl-meso-2-6-diaminopimelate → H+ + ADP + Phosphate + UDP-N-acetylmuramoyl-L-alanyl-D-glutamyl-6-carboxy-L-lysyl-D-alanyl- D-alanine | cytosol | 6.3.2.10, 6.3.2.15 | unknown gene | -
UDP N acetylmuramoyl L alanyl gamma D glutamyl meso 2 6 diaminopimeloyl D alanyl D alanine undecaprenyl phosphate phospho N acetylmuramoyl pentapeptide transferase | Undecaprenylphosphate + UDP-N-acetylmuramoyl-L-alanyl-D-glutamyl-6-carboxy-L-lysyl-D-alanyl- D-alanine ⇌ Undecaprenyl-diphospho-N-acetylmuramoyl-L-alanyl-D-glutamyl-meso-2-6-diaminopimeloyl-D-alanyl-D-alanine + UMP | cytosol | 2.7.8.13 | peg3_317 | -
UDPMurAcoyl L Ala D gamma Glu L Lys D Ala D Ala undecaprenyl phosphate phospho N acetylmuramoyl pentapeptide transferase | Undecaprenylphosphate + UDPMurAc(oyl-L-Ala-D-gamma-Glu-L-Lys-D-Ala-D-Ala) ⇌ UMP + MurAc(oyl-L-Ala-D-gamma-Glu-L-Lys-D-Ala-D-Ala)-diphospho- undecaprenol | cytosol | 2.7.8.13 | peg3_317 | -
UDP galactose:undecaprenyl-phosphate galactose phosphotransferase | Undecaprenylphosphate + UDP-galactose ⇌ UMP + alpha-D-Galactosyl-diphosphoundecaprenol | cytosol | 2.7.8.6 | peg3_250 | -
teichuronic acid (n=45), unlinked, GalNAc-GlcA repeated | 45 UDPglucuronate + 45 UDP-N-acetyl-D-galactosamine ⇌ 45 UDP + 45 UMP + teichuronic acid (GlcA + GalNac, 45 repeating unit) | cytosol | - | peg3_1702 and unknown genes | -
ATP UMP phosphotransferase | H+ + ATP + UMP ⇌ UDP + ADP | cytosol | 2.7.4.14, 2.7.4.22, 2.7.4.4 | peg3_1526 or peg3_1190 or peg3_1307 | -
UDP N acetyl D glucosamine N acetyl alpha D muramyloyl L Ala gamma D Glu L Lys D Ala D Ala diphosphoundecaprenol 4 beta N acetylglucosaminlytransferase | UDP-N-acetylglucosamine + MurAc(oyl-L-Ala-D-gamma-Glu-L-Lys-D-Ala-D-Ala)-diphospho- undecaprenol ⇌ UDP + Undecaprenyl-diphospho-N-acetylmuramoyl-(N-acetylglucosamine)-L-alanyl-gamma-D-glutamyl-L-lysyl-D-alanyl-D-alanine | cytosol | 2.4.1.227 | peg3_315 | -
Undecaprenyl diphospho N acetylmuramoyl N acetylglucosamine L alanyl gamma D glutamyl L lysyl D alanyl D alanine ammonia ligase ADP forming | ATP + NH3 + Undecaprenyl-diphospho-N-acetylmuramoyl-(N-acetylglucosamine)-L-alanyl-gamma-D-glutamyl-L-lysyl-D-alanyl-D-alanine → H+ + ADP + Phosphate + Undecaprenyl-diphospho-N-acetylmuramoyl-(N-acetylglucosamine)-L-alanyl-D-isoglutaminyl-L-lysyl-D-alanyl-D-alanine | cytosol | 6.3.5.- | peg3_979 | -
UDP N acetyl D glucosamine undecaprenyl diphospho N acetylmuramoyl L alanyl gamma D glutamyl meso 2 6 diaminopimeloyl D alanyl D alanine 4 beta N acetylglucosaminlytransferase | UDP-N-acetylglucosamine + Undecaprenyl-diphospho-N-acetylmuramoyl-L-alanyl-D-glutamyl-meso-2-6-diaminopimeloyl-D-alanyl-D-alanine ⇌ UDP + Undecaprenyl-diphospho-N-acetylmuramoyl--N-acetylglucosamine-L-ala-D-glu-meso-2-6-diaminopimeloyl-D-ala-D-ala | cytosol | 2.4.1.227 | peg3_315 | -
Undecaprenyl-diphospho-N-acetylmuramoyl-(N-acetylglucosamine)- | ATP + Undecaprenyl-diphospho-N-acetylmuramoyl--N-acetylglucosamine-L-ala-D-glu-meso-2-6-diaminopimeloyl-D-ala-D-ala + NH3 → H+ + ADP + Phosphate + Undecaprenyl-diphospho-N-acetylmuramoyl-(N-acetylglucosamine)-L-alanyl-D-glutaminyl-meso-2,6-diaminopimeloyl-D-alanyl-D-alanine | cytosol | 6.3.1.2 | peg3_979 | -
Peptidoglycan subunit synthesis | Undecaprenyl-diphospho-N-acetylmuramoyl--N-acetylglucosamine-L-ala-D-glu-meso-2-6-diaminopimeloyl-D-ala-D-ala + Peptidoglycan polymer (n-1 subunits) ⇌ Bactoprenyl diphosphate + Peptidoglycan polymer (n subunits) | cytosol | - | peg3_556 or peg3_1045 | -
Undecaprenyl diphosphate synthase | 8 Isopentenyldiphosphate + Farnesyldiphosphate ⇌ 8 PPi + 8 H+ + Bactoprenyl diphosphate | cytosol | 2.5.1.31 | peg3_1013 | -
Undecaprenyl-diphosphate phosphohydrolase | H2O + Bactoprenyl diphosphate → 2 H+ + Phosphate + Undecaprenylphosphate | cytosol | 3.6.1.27 | peg3_1291 | -
UDP N acetyl D glucosamine undecaprenyl phosphate N acetyl D glucosamine phosphotransferase | UDP-N-acetylglucosamine + Undecaprenylphosphate → UMP + Undecaprenyl diphospho N-acetyl-glucosamine | cytosol | 2.7.8.33 | unknown gene | -
UDP N acetyl D mannosamine N acetyl beta D glucosaminyldiphosphoundecaprenol beta 1 4 N acetylmannosaminyltransferase | UDP-N-acetyl-D-mannosamine + Undecaprenyl diphospho N-acetyl-glucosamine → UDP + N-Acetyl-beta-D-mannosaminyl-1,4-N-acetyl-D- glucosaminyldiphosphoundecaprenol | cytosol | 2.4.1.187 | unknown gene | -
CDP-glycerol:poly(glycerophosphate) glycerophosphotransferase | N-Acetyl-beta-D-mannosaminyl-1,4-N-acetyl-D- glucosaminyldiphosphoundecaprenol + 45 CDPglycerol → 45 H+ + 45 CMP + Prenol-45n teichoic acid | cytosol | 2.7.8.12 | unknown gene | -
Poly(glycerol-phosphate) alpha-glucosyltransferase | 45 UDP-glucose + Prenol-45n teichoic acid ⇌ 45 UDP + Prenol-45n teichoic acid-glucose substituted | cytosol | 2.4.1.52 | peg3_1581 or peg3_1582 or peg3_1257 or peg3_1580 or peg3_1583 | -
Teichoic acid (glucose substituted) export | Prenol-45n teichoic acid-glucose substituted + Peptidoglycan polymer (n-1 subunits) → H+ + Undecaprenylphosphate + glycerol teichoic acid (n=45), linked, glucose substituted | cytosol | 3.6.3.40 | unknown gene | -
D-alanine-poly(phosphoribitol) ligase | 45 ATP + 45 D-Alanine + Prenol-45n teichoic acid → 45 PPi + 90 H+ + 45 AMP + Prenol-45n teichoic acid-alanine substituted | cytosol | 6.1.1.13 | peg3_1404 and peg3_1401 and peg3_1402 and peg3_1403 | -
Teichoic acid (unsubstituted) export | Prenol-45n teichoic acid + Peptidoglycan polymer (n-1 subunits) → H+ + Undecaprenylphosphate + glycerol teichoic acid (n=45), linked, unsubstituted | cytosol | 3.6.3.40 | unknown gene | -
7,8-dihydropteroate:L-glutamate ligase (ADP-forming) | ATP + L-Glutamate + Dihydropteroate → H+ + ADP + Phosphate + Dihydrofolate | cytosol | 6.3.2.12, 6.3.2.17 | (peg3_963 or peg3_759) and (peg3_759 or peg3_963) | -
Dihydrofolate:NADP+ oxidoreductase | NADP + Dihydrofolate ⇌ H+ + NADPH + Folate | cytosol | 1.5.1.3 | peg3_941 | -
5,6,7,8-Tetrahydrofolate:NADP+ oxidoreductase | NADP + Tetrahydrofolate ⇌ H+ + NADPH + Dihydrofolate | cytosol | 1.5.1.3 | peg3_941 | -
Tetrahydrofolate:L-glutamate gamma-ligase (ADP-forming) | ATP + L-Glutamate + Tetrahydrofolate → H+ + ADP + Phosphate + THF-L-glutamate | cytosol | 6.3.2.17 | (peg3_759 or peg3_963) and (peg3_759 or peg3_963) | -
L-Phenylalanine:2-oxoglutarate aminotransferase | 2-Oxoglutarate + L-Phenylalanine ⇌ L-Glutamate + Phenylpyruvate | cytosol | 2.6.1.1, 2.6.1.5, 2.6.1.57 | peg3_221 or (unknown gene and peg3_369) | -
glutathione gamma glutamylaminopeptidase | L-Glutamate + Cys-Gly → H2O + GSH | cytosol | 2.3.2.2, 3.4.19.13 | unknown gene | -
Glutathione: 15-HPETE oxidoreductase | 2 GSH + 15(S)-HPETE ⇌ H2O + Oxidized glutathione + 15(S)-HETE | cytosol | 1.11.1.9 | peg3_1586 | -

Subsystem: Cytosol 0